ent-copalyl-diphosphate diphosphate-lyase [ent-pimara-9(11),15-diene-forming]
KEGG reaction R09681

Equation:
ent-Copalyl diphosphate <=> ent-Pimara-9(11),15-diene + Diphosphate

Compounds:
- Diphosphate (C00013, H4P2O7)
- ent-Copalyl diphosphate (C06089, C20H36O7P2)
- ent-Pimara-9(11),15-diene (C19810, C20H32)

Substrate-product pairs:
- ent-Copalyl diphosphate / ent-Pimara-9(11),15-diene (RC02599)

Enzymes:
- ent-pimara-9(11),15-diene synthase (EC 4.2.3.31)

Cross-references:
- RHEA: 25547
